A compound

## Properties
* Formula: C8Cl4N2
* Exact mass: 263.8816
* Mol weight: 265.90

## Classification
* Pesticides > Pesticides > Fungicides > Organochlorine fungicides

Name of this compound: Chlorothalonil
KEGG compound C11037
Also called: Tetrachloroisophthalonitrile; Daconil; TPN

## Cross-references
* CAS: 1897-45-6
* PubChem: 13220
* ChEBI: 3639
* J-GLOBAL: J2.133D
